MNXR195224: reaction in the MetaNetX namespace

Reaction: Alpha-1-fetoprotein (MNXM1137500) + aflatoxin B1 (MNXM735258) = Aflatoxin B1-alpha-1-fetoprotein complex (MNXM1137506)
Not balanced or not checked.
Compounds:
- Alpha-1-fetoprotein (MNXM1137500; sabiorkM:32253)
- aflatoxin B1 (MNXM735258; chebi:2504), C17H12O6, charge 0, SMILES COC1=C2C3=C(C(=O)CC3)C(=O)OC2=C2C(=C1)O[C@H]1OC=C[C@@H]21
- Aflatoxin B1-alpha-1-fetoprotein complex (MNXM1137506; sabiorkM:32259)

The same reaction in each source database:
- SABIO-RK 15846: Aflatoxin B1 + Alpha-1-fetoprotein = Aflatoxin B1-alpha-1-fetoprotein complex
